(3Z)-2-oxo-4-carboxy-3-hexenedioate + H2O = (2S)-2-hydroxy-4-oxobutane-1,2,4-tricarboxylate
Rhea reaction RHEA:58508

Left side:
- (3Z)-2-oxo-4-carboxy-3-hexenedioate [(2Z)-4-oxobut-2-ene-1,2,4-tricarboxylate]: CHEBI:142690; formula C7H3O7, charge -3; SMILES O=C([O-])C/C(=C/C(=O)C(=O)[O-])C(=O)[O-]
- H2O [water]: CHEBI:15377; formula H2O, charge 0; SMILES O
Right side:
- (2S)-2-hydroxy-4-oxobutane-1,2,4-tricarboxylate: CHEBI:142706; formula C7H5O8, charge -3; SMILES O=C([O-])C[C@@](O)(CC(=O)C(=O)[O-])C(=O)[O-]
Reaction SMILES (left to right): O=C([O-])C/C(=C/C(=O)C(=O)[O-])C(=O)[O-].[H]O[H]>>O=C([O-])C[C@@](O)(CC(=O)C(=O)[O-])C(=O)[O-]
Status: approved, chemically balanced.

Enzymes curated in Swiss-Prot (1 proteins, 1 organisms):
- Sphingobium sp. (strain NBRC 103272 / SYK-6): ligJ, 2-keto-4-carboxy-3-hexenedioate hydratase (G2IQQ5; experimental; PMID:29658701, PMID:30207699)

Literature: PMID:30207699, PMID:29658701
